Organism: Homo sapiens
Source: miRTarBase
Content: experimentally tested microRNA to target interactions; genes are those of the organism named

Weak evidence from HITS-CLIP, PMID 19536157 (2):
- C10orf71 (chromosome 10 open reading frame 71)
- GRAP2 (GRB2 related adaptor protein 2)

Weak evidence from HITS-CLIP, PMID 23313552 (4):
ALPI ASB16 C3orf36 PNMA2

Weak evidence from HITS-CLIP, PMID 23824327 (4):
FPR1 DNAH17 GABRB2 SUB1

Weak evidence from HITS-CLIP, PMID 24906430 (1):
- EP300 (EP300 lysine acetyltransferase)

Weak evidence from HITS-CLIP, PMID 27418678 (1):
THRB

Weak evidence from PAR-CLIP, PMID 20371350 (3):
BCL2L12 EXOSC2 IGFBP5

Weak evidence from PAR-CLIP, PMID 21572407 (6):
- SLC7A2 (solute carrier family 7 member 2)
- HOXA5 (homeobox A5)
- SPCS3 (signal peptidase complex subunit 3)
- CAMSAP2 (calmodulin regulated spectrin associated protein family member 2)
- SNRPA1 (small nuclear ribonucleoprotein polypeptide A')
- GTPBP2 (GTP binding protein 2)

Weak evidence from PAR-CLIP, PMID 22012620 (3):
- RABGAP1 (RAB GTPase activating protein 1)
- SPIN4 (spindlin family member 4)
- TMEM135 (transmembrane protein 135)

Weak evidence from PAR-CLIP, PMID 22100165 (6):
H2BC8, LRIT3, PIP4K2C, PRSS12, TRIM13, TSPAN14

Weak evidence from PAR-CLIP, PMID 22291592 (2):
ANG, MATCAP2

Weak evidence from PAR-CLIP, PMID 23446348 (7):
H2BC13 H2BC17 H2BC6 H3C3 SLC46A1 TBC1D13 ZNF652

Weak evidence from PAR-CLIP, PMID 23592263 (9):
CDCA4, EIF5AL1, GRK5, LONRF1, LYPLA2, MEIS3P1, SETD1B, UBE2Q1, YY1

Weak evidence from PAR-CLIP, PMID 24398324 (4):
- NSD1 (nuclear receptor binding SET domain protein 1)
- ZC3H11A (zinc finger CCCH-type containing 11A)
- ZNG1A (Zn regulated GTPase metalloprotein activator 1A)
- ZNG1E (Zn regulated GTPase metalloprotein activator 1E)

Weak evidence from PAR-CLIP, PMID 26701625 (11):
PKM, ELK4, TMEM41B, MALL, TNFRSF10A, UBE2Z, SRD5A3, ZC3H7B, MAP1S, EIF5A, MRPS18A

Weak evidence from PAR-CLIP, PMID 27292025 (1):
BAIAP2L1

microRNA: hsa-miR-4758-5p
